Relations of Homo sapiens SNORD64 in Comparative Toxicogenomics Database, through Pathway Commons

SNORD64 is affected by chromium(6+) [PMID 30690063]; clorgyline [PMID 19691856]; dioxygen [PMID 24236059]; doxorubicin [PMID 26842497].